Fluorene (cpd04851) in ModelSEED biochemistry

formula C13H10, charge 0, mass 166.0; SMILES c1ccc2c(c1)Cc1ccccc1-2; InChIKey NIHNNTQXNPWCJQ-UHFFFAOYSA-N

Synonyms: 2,2'-Methylenebiphenyl; 2,2'-methylenebiphenyl; 2,3-benzindene; 9H-Fluorene; Diphenylenemethane; alpha-diphenylenemethane-9H-fluorene; diphenylenemethane; o-Biphenylenemethane

KEGG C07715; MetaCyc FLUORENE

Consumed in:
- 2 NADH + O2 + 2 Fluorene => 2 NAD + 2 H+ + 2 9-Fluorenol (rxn03722, EC 1.14.12.12)
- 2 NADH + O2 + Fluorene => 2 NAD + (+)-(1R,2S)-cis-3,4-Dihydroxy-3,4-dihyd (rxn03723, EC 1.14.-.-, 1.14.12.12)
- O2 + Fluorene => 3,4-Dihydroxyfluorene (rxn03830)
- O2 + Fluorene => 1,2-Dihydroxyfluorene (rxn03831)
- O2 + 2 H+ + Fluorene + 2 e- <=> H2O + 9-Fluorenol (rxn06925, EC 1.14.-.-)
- NADH + O2 + H+ + Fluorene => H2O + NAD + 9-Fluorenol (rxn11654, EC 1.14.-.-, 1.14.12.-)
- NADH + O2 + H+ + Fluorene => NAD + (+)-(1R,2S)-cis-3,4-Dihydroxy-3,4-dihyd (rxn11655, EC 1.14.12.12)
- O2 + 2 H+ + Fluorene => H2O + 9-Fluorenol (rxn31474)
- NADH + O2 + H+ + Fluorene => NAD (rxn43662)